Automatic matches of the figure's words to Homo sapiens gene names (unchecked): AURKA, NDE1, TSC1, TSC2, RPGR, RHEB, GSK3B, BBS4, OFD1, ATG5, ATG14, IFT20, IFT88, HDAC6

Caption: Relationships Between Cellular Proteostasis and Ciliogenesis. (A) Selected UPS-driven regulatory processes in ciliogenesis. At exit from the cell cycle (CC), NDE1 is phosphorylated, which primes it for ubiquitination (‘Ub’ in purple circle). Similarly, trichoplein (Tricho) is ubiquitinated and degraded following cell-cycle exit. RPGRIP1L (also known as MKS5) is a ciliary transition zone protein that directly binds to a regulatory component of the 19S proteasome subunit. (B) Current understanding of functional relationships between the TOR pathway and ciliogenesis. TOR pathway upregulation by the suppression of TSC1/2 or Skip2 function leads to cilia elongation. In a reciprocal mechanism, cilia cause TOR downregulation through LKB and presumably AMPK kinases in response to mechanical stimuli. Although AMPK is known to upregulate TSC2 activity in response to a low-energy state, it is not clear whether it regulates TSC2 in the context of ciliogenesis. TSC1 does localize to the cilia base, and in several experimental contexts its loss-of-function results in cilia elongation. The significance of its ciliary localization is, however, not clear because it functions by activating lysosome membrane-bound Rheb. Loss of cilia as well as polycystin-1 (PC-1) mutations upregulate TOR. Although polycystin-1 upregulates TSC2 by influencing its phosphorylation state, this mechanism may not involve cilia. (C) The current understanding of reciprocal functional relationships between ciliogenesis and autophagy. Following serum withdrawal, autophagy promotes ciliogenesis by eliminating OFD1. By contrast, during sustained serum starvation autophagy appears to downregulate ciliogenesis by eliminating IFT20. Ciliary proteins, such as IFT20 and polycystin-2, enhance autophagy, perhaps by stimulating transport of ATG protein(s) to cilia. Cilia also stimulate autophagy through the Hedgehog pathway. Finally, HDAC6-mediated aggregasome formation may mediate the elimination of damaged ciliary proteins.
Paper: The Cilium: Cellular Antenna and Central Processing Unit. Jarema J. Malicki, et al. Trends Cell Biol. 2017 Feb;27(2):126-140. PMC5278183, Figure 3
Pathway figure: Relationships Between Cellular Proteostasis and Ciliogenesis
